Complex: MVB12B-PDCD6-PDCD6IP-TSG101-VPS28-VPS37B complex
Species: Homo sapiens
Database: CORUM
Synonyms: ALIX-ALG-2-ESCRT-I(VPS37B) complex
Functions: protein transport
Cell line: HEK293T cells
Purification: pull down; affinity technology
Reference: PMID 23924735

Subunits (6):
- VPS37B (VPS37B subunit of ESCRT-I): Vacuolar protein sorting-associated protein 37B
- MVB12B (multivesicular body subunit 12B): Multivesicular body subunit 12B
- PDCD6IP (programmed cell death 6 interacting protein): Programmed cell death 6-interacting protein
- PDCD6 (programmed cell death 6): Programmed cell death protein 6
- VPS28 (VPS28 subunit of ESCRT-I): Vacuolar protein sorting-associated protein 28 homolog
- TSG101 (tumor susceptibility 101): Tumor susceptibility gene 101 protein
